Organism: Desulfotalea psychrophila (strain LSv54 / DSM 12343)

Sub-pathway: L-leucine from 3-methyl-2-oxobutanoate
Step 3 of 4: 3-isopropylmalate dehydrogenase, gene leuB (DP1284), UniProt Q6ANR1, EC 1.1.1.85
  (2R,3S)-3-isopropylmalate + NAD(+) = 4-methyl-2-oxopentanoate + CO2 + NADH [RHEA:32271]
  Cofactors: Mg(2+), Mn(2+)
  Location: Cytoplasm
  Function: Catalyzes the oxidation of 3-carboxy-2-hydroxy-4-methylpentanoate (3-isopropylmalate) to 3-carboxy-4-methyl-2-oxopentanoate. The product decarboxylates to 4-methyl-2 oxopentanoate.
  Evidence for the pathway: by sequence model

Pathway: L-leucine biosynthesis (amino-acid biosynthesis) in Desulfotalea psychrophila (strain LSv54 / DSM 12343).
